superpathway phosphatidate biosynthesis (yeast)

Organism: Saccharomyces cerevisiae S288C
Source: YeastCyc 27.5

Reactions in order:
1. glycerone phosphate + oleoyl-CoA => 1-oleoyl-2-lyso-glycerone phosphate + coenzyme A (EC 2.3.1.42; RXN-15044)
   enzyme: dihydroxyacetone phosphate oleoyltransferase, encoded by SCT1 (YBL011W); evidence: experimental, PMID 11544256
   enzyme: dihydroxyacetone phosphate acyltransferase, encoded by GPT2 (YKR067W); evidence: experimental, PMID 11544256
2. 1-oleoyl-2-lyso-glycerone phosphate + NADPH + H+ => 1-oleoyl-sn-glycerol 3-phosphate + NADP+ (EC 1.1.1.101; RXN-15046)
   enzyme: 1-acyl dihydroxyacetone phosphate reductase, encoded by AYR1 (YIL124W); evidence: experimental, PMID 10617610
   follows step 4
3. 1-oleoyl-sn-glycerol 3-phosphate + oleoyl-CoA => dioleoyl phosphatidate + coenzyme A (EC 2.3.1.51; RXN-15043)
   enzyme: lysophosphatidic acid acyltransferase, encoded by ICT1 (YLR099C)
   enzyme: acyl-CoA:lyso-phosphatidate acyltransferase, encoded by ALE1 (YOR175C); inhibited by Zn2+; evidence: experimental, PMID 17652094, 17726007, 17996202
   enzyme: oleoyl-CoA:lysophosphatidate acyltransferase, encoded by SLC1 (YDL052C); activated by Mg2+, a 2,3,4-saturated 2-lysophosphatidate; evidence: experimental, PMID 8408076, 1767529
   enzyme: oleoyl-CoA: lysophosphatidate acyltransferase, encoded by LOA1 (YPR139C); evidence: experimental, PMID 22090344
   enzyme: oleoyl-CoA:lysophosphatidate acyltransferase, encoded by TGL5 (YOR081C); inhibited by Cu2+, Zn2+, Triton X-100; Km oleoyl-CoA 29.3 µM, 1-oleoyl-sn-glycerol 3-phosphate 18.7 µM; evidence: experimental, PMID 16135509, 20016004
   enzyme: oleoyl-CoA: lysophosphatidate acyltransferase, encoded by TGL4 (YKR089C); inhibited by Cu2+, Zn2+, Triton X-100; Km oleoyl-CoA 15.1 µM, 1-oleoyl-sn-glycerol 3-phosphate 14.3 µM; evidence: experimental, PMID 16135509, 16267052, 19150427, 20332534
   follows step 4
4. sn-glycerol 3-phosphate + oleoyl-CoA => 1-oleoyl-sn-glycerol 3-phosphate + coenzyme A (EC 2.3.1.15; RXN-15045)
   enzyme: glycerol-3-phosphate 1-O-oleoyltransferase, encoded by SCT1 (YBL011W); evidence: experimental, PMID 11544256
   enzyme: glycerol-3-phosphate O-acyltransferase, encoded by GPT2 (YKR067W); evidence: experimental, PMID 11544256
   follows step 5
5. glycerone phosphate + NADH + H+ => NAD+ + sn-glycerol 3-phosphate (EC 1.1.1.8; 1.1.1.8-RXN)
   enzyme: glycerol-3-phosphate dehydrogenase (NAD+), encoded by GPD2 (YOL059W)
   enzyme: glycerol-3-phosphate dehydrogenase, encoded by GUT2 (YIL155C)
   enzyme: glycerol 3-phosphate dehydrogenase, encoded by GPD1 (YDL022W); inhibited by β-D-fructose 1,6-bisphosphate (competitive), ADP, NAD+ (competitive), ATP; Km glycerone phosphate 540 µM, NADH 230 µM; evidence: experimental, PMID 1499720

Genes (12): SCT1, GPT2, AYR1, ICT1, ALE1, SLC1, LOA1, TGL5, TGL4, GPD2, GUT2, GPD1

Identifier: PWY-7411
Pathway class: Phospholipid Biosynthesis
Linked pathways: glycerone phosphate -> glycolysis; dioleoyl phosphatidate -> phospholipid remodeling (phosphatidate) -> triacylglycerol biosynthesis -> CDP-diacylglycerol biosynthesis I
Evidence: experimental
References: PMID 22910056, 21275641, 9370313, 10617610, 11544256, 1499720, 19150427, 2542283, 9401016, 10049376, 20332534, 16135509, 16267052, 20016004, 8408076, 1767529, 22090344

Summary:
Phosphatidate (PA) is a central metabolite for the biosynthesis of triacylglycerols and major phospholipids such as phosphatidylcholine (PC), phosphatidylethanolamine (PE), phosphatidylserine (PS) and phosphatidylinositol (PI), the latter being synthesized through the metabolization of PA via the CDP-diacylglycerol pathway (see CDP-diacylglycerol biosynthesis I) [PMID 20332534]. Phosphatidate is known to be synthesized in yeast [PMID 10049376, 9401016] and mammals [PMID 9370313] by two pathways, one pathway takes the route via sn-glycerol 3-phosphate (G3P) (see phosphatidate biosynthesis II (the glycerol-3-phosphate pathway)) and the other pathway produces phosphatidate through glycerone phosphate (DHAP) (see phosphatidate biosynthesis I (the dihydroxyacetone pathway)). 

The impact of phosphatidate on the regulation of phospholipid biosynthesis has been under investigation for some time. It could be demonstrated that the transcriptional regulation of gene expression in Saccharomyces cerevisiae is subject to the content of phosphatidate in the cell which controls the biochemistry of enzymes active in the synthesis of phospholipids [PMID 21275641]. The formation of diacylglycerol (DAG), a precursor for triacylglycerol (TAG) and phospholipid biosynthesis, is catalyzed both by the triacylglycerol lipase TGL4 [PMID 16135509] and phosphatidate phosphatase PAH1 [PMID 2542283], the former catalyzing the degradation of TAG and the latter forming DAG by dephosphorylation of phosphatidate (PA). Both enzymes are regulated in their activity through a cyclin-dependent kinase (CDK1/CDC28) which phosphorylates both enzymes resulting in the activation of TGL4 and inactivation of PAH1 indicating their control of the flux in the DAG/TAG pathway, the gateway to phospholipids synthesis [PMID 19150427, 22910056]. 

In the G3P pathway glycerone phosphate is reduced to sn-glycerol 3-phosphate which is catalyzed by the NAD-dependent glycerol-3-phosphate dehydrogenase encoded in yeast by GPD1 [PMID 1499720]. Glycerol-3-phosphate is then the substrate for the two enzymes expressing dual glycerol-3-phosphate O-acyltransferase/dihydroxyacetone phosphate acyltransferase activity, i.e. SCT1p and GPT2p [PMID 11544256] which results in the formation of an lyso-phosphatidate. In the DHAP branch the latter enzymes also catalyze the esterification of glycerone phosphate with a fatty acid forming a lyso-glycerone phosphate which is subsequently reduced by the 1-acyl dihydroxyacetone phosphate reductase encoded by AYR1 [PMID 10617610] yielding the corresponding lyso-phosphatidate. In the last step of the pathway lyso-phosphatidate undergoes another acylation which forms the key product for phospholipid biosynthesis, i.e. phosphatidate. Because of the central metabolic position of phosphatidate it is not unexpected that many of the lyso-phospholipid acyltransferases accept lyso-phosphatidate, e.g. 1-oleoyl-sn-glycerol 3-phosphate as substrate and re-esterify it to the corresponding phosphatidate molecular species, e.g. dioleoyl phosphatidate with varying efficiency. Besides the triacylglycerol lipases TGL4p [PMID 16135509, 16267052, 20332534] and TGL5p [PMID 16135509, 20016004] which also demonstrated oleoyl-CoA:lysophosphatidate acyltransferase (LPAT) activity the major LPATs in Saccharomyces cerevisiae are SLC1p [PMID 8408076, 1767529] and LOA1p [PMID 22090344] which have both a dual location at the endoplasmatic reticulum and lipid droplets in the yeast cell.
